Mapre3 (MGI:MGI:2140967)
Organism: Mus musculus
Type: Gene Ontology causal activity model

Annotated activities:
- Mapre3 has microtubule plus-end binding [PMID 16148041]
- Mapre3 acts causally upstream of or within obsolete positive regulation of microtubule plus-end binding (input Clip1) [PMID 16148041]
- Mapre3 acts causally upstream of or within obsolete positive regulation of microtubule plus-end binding (input Clip2) [PMID 16148041]
- Mapre3 has protein binding; input Clip2 [PMID 16148041]
- Mapre3 has protein binding; input Clip1 [PMID 16148041]
Other statements:
- Mapre3 (located in microtubule plus-end (part of skeletal muscle)) [PMID 24145165]